Curated chemical-gene interactions, Comparative Toxicogenomics Database
Organism: Danio rerio

The compound results in decreased expression of mRNA:
- atf4a, atf6, ddit3, eif2ak3, ern1, xbp1 (PMID 37586115)

Interactions in context:
- the compound inhibits the reaction [bavachin results in increased expression of ATF4A mRNA] (PMID 37586115)
- the compound inhibits the reaction [bavachin results in increased expression of ATF6 mRNA] (PMID 37586115)
- the compound inhibits the reaction [bavachin results in increased expression of DDIT3 mRNA] (PMID 37586115)
- the compound inhibits the reaction [bavachin results in increased expression of EIF2AK3 mRNA] (PMID 37586115)
- the compound inhibits the reaction [bavachin results in increased expression of ERN1 mRNA] (PMID 37586115)
- the compound inhibits the reaction [bavachin results in increased expression of XBP1 mRNA] (PMID 37586115)

Compound: 4-phenylbutyric acid (MeSH C075773)
